Mediating the death of dormant tumor cells
Mediating the death of dormant tumor cells. Yuying Liu, et al. Mol Cell Oncol. 2018;5(4):e1458013. PMC6149803, Figure 1

. Regulation of TRC dormancy by members of the interferon family. A, IFN-β induced tumor-repopulating cells (TRC) into dormancy by activating both indoleamine-pyrrole 2,3-dioxygenase (IDO)- Kynurenine (Kyn)- aryl hydrocarbon receptor (AhR)-p27 and STAT3-p27 pathways, while blocking IDO-AhR pathway resulted in TRC apoptosis by switching to STAT3-p53 signaling pathway. B, IFN-γ mediated TRC dormancy by regulating IDO-Kyn-AhR-p27 pathway. Blockade of IDO-AhR promoted dormant TRC into apoptosis by activating STAT1-caspase pathway. Tyk2, tyrosine kinase 2; Trp, tryptophan.

Candidate Homo sapiens genes, from OCR of the figure and alias matching: TYK2, SRC, AHR, STAT3
